(R)-mevalonate biosynthesis in Mus musculus (Mouse)

Class: Metabolic intermediate biosynthesis

Sub-pathway: (R)-mevalonate from acetyl-CoA
Step 2 of 3: Hydroxymethylglutaryl-CoA synthase, cytoplasmic, gene Hmgcs1, UniProt Q8JZK9, EC 2.3.3.10
  acetoacetyl-CoA + acetyl-CoA + H2O => (3S)-3-hydroxy-3-methylglutaryl-CoA + CoA + H(+) [RHEA:10188]
  Location: Cytoplasm
  Function: Catalyzes the condensation of acetyl-CoA with acetoacetyl-CoA to form HMG-CoA, which is converted by HMG-CoA reductase (HMGCR) into mevalonate, a precursor for cholesterol synthesis.
Step 2 of 3: Hydroxymethylglutaryl-CoA synthase, mitochondrial, gene Hmgcs2, UniProt P54869, EC 2.3.3.10
  acetoacetyl-CoA + acetyl-CoA + H2O => (3S)-3-hydroxy-3-methylglutaryl-CoA + CoA + H(+) [RHEA:10188] PMID:24315375
  Location: Mitochondrion
  Function: Catalyzes the first irreversible step in ketogenesis, condensing acetyl-CoA to acetoacetyl-CoA to form HMG-CoA, which is converted by HMG-CoA reductase (HMGCR) into mevalonate.
Step 3 of 3: 3-hydroxy-3-methylglutaryl-coenzyme A reductase, gene Hmgcr, UniProt Q01237, EC 1.1.1.34
  (3S)-3-hydroxy-3-methylglutaryl-CoA + 2 NADPH + 2 H(+) => (R)-mevalonate + 2 NADP(+) + CoA [RHEA:15989] PMID:16100574
  Regulation: Regulated by a negative feedback mechanism through sterols and non-sterol metabolites derived from mevalonate (By similarity). Phosphorylation at Ser-871 down-regulates the catalytic activity (By similarity).
  Location: Endoplasmic reticulum membrane; Multi-pass membrane protein. Peroxisome membrane; Multi-pass membrane protein
  Function: Catalyzes the conversion of (3S)-hydroxy-3-methylglutaryl-CoA (HMG-CoA) to mevalonic acid, the rate-limiting step in the synthesis of cholesterol and other isoprenoids, thus plays a critical role in cellular cholesterol homeostasis.
